Niclosamide
Danio rerio, Comparative Toxicogenomics Database, MeSH D009534

Niclosamide results in decreased expression of mRNA:
- abca1a, abca1b, acin1a, acin1b, ackr3b, acvr1l, adam10a, adgrg11, adgrl2a, admp, aif1l, ak3, akap8l, alcamb, alox5b.3, alyref, ankrd11, ano9a, ano9b, anp32a, anp32b, anp32e, anxa1a, aoc2, ap1s1, apc, aplnra, arg2, arhgap11a, arhgap27l, arid1ab, arid2, ark2ca, arl13a, arl4ab, atf4a, atf4b, atf7ip, atg4c, atp1b1a, atrx, bambia, baz2a, bbc3, blcap, blzf1, bmp2b, bmp7a, bptf, brd1a, brd2a, brd3a, btg1, bud31, bzw1a, ca9, cactin, calm2b, capn9, casc3, cbsb, cbx1a, cbx2, cbx3a, cbx5, ccnd1, ccne2, ccnf, ccng2, ccnh, ccnt2b, cdc25b, cdc42bpb, cdc42ep4b, cdc6, cdkn1ca, cebpb, cgnl1, chd4a, chd4b, chd7, chd8, chrd, cirbpa, cited2, cited4b, ckap2l, cldn23.1, cldn23.2, cldn3d, cldna, cldnf, clic3, cnn2, cnot1, mt-co1, mt-co2, mt-co3, crabp2b, crebbpb, crebzf, crk, cry1a, csde1, csnk1a1, csnk2b, cst3, ctcf, ctnnb1, ctnnd1, ctps1a, ctsla, cxcl12a, cxcl12b, cxcr4a, cxcr4b, cyp1b1, cyp24a1, cyp2aa9, cyp2y3, mt-cyb, dact2, dbf4, dcps, ddx19b, ddx23, ddx39aa, ddx3xa, ddx3xb, ddx5, ddx61, degs1, dek, dennd5b, depdc7a, dhx9, dkc1, dlc1, dnajb1b, dnmt3bb.2, dpy30, drll.3, dstyk, duoxa, dusp6, dynll1, dynll2a, dyrk2, e2f8, eef1a1l1 (PMID 31398420)
- efs, ehmt1a, eif1, eif3f, eif4a2, eif4ba, eif4ebp3l, elavl1a, enah, eny2, ep300b, ep400, epha2b, ephb4a, epn2, eppk1, eps8l1b, epyc, ercc6, erh, ets2, etv4, ewsr1a, ewsr1b, ezh2, fbl, fgf17, fgf3, fgf4, fgfr4, fkbp7, flrt3, fosab, foxa3, foxd5, foxh1, foxi1, foxo3b, fscn1a, ftr82, ftr83, fubp1, fzd7a, fzd7b, fzd8a, gabarapb, gadd45aa, gadd45ba, gadd45ga, gata2a, gata5, gbx1, gigyf1b, gjc4b, glulb, glyr1, gna15.1, gnl3, golga7ba, golgb1, gpatch8, gpc4, gpd1b, grhl1, gsc, gtf2a1, h2ax, H3F3A, h3f3d, has2, hcfc1a, hcfc1b, hdac1, her5, hes1, herc2, hes6, hey1, hif1al, higd1a, hist1h2a6, histh1l1, hmga1a, hmgb1a, hmgb2a, hmgb3a, hmgn2, hmgn7, hnrnpa0a, hnrnpa0b, hnrnpa1b, hnrnpaba, hnrnpabb, hnrnpd, hnrnph1l, hnrnpl, hnrnpl2, hnrnpm, hnrnpr, hnrnpub, hs6st2, id1, idi1, ier2a, ier5, ier5l, ifi27.1, igf2a, ilf2, ilf3b, inka2, insig1, irgq1, ism1, itpk1a, jak2a, jdp2b, kazald2, khdrbs1a, khdrbs1b, kif20bb, kitlgb, klf2b, kmt5ab, kpna4, kpna5, krt18a.1, larp4ab, ldb1a, leng8, lft1, lgmn, lig3, limk2, linc.setd1ba, lnx1, lpar3, lratb.1, lrig2, lrp10, map1lc3b, mapk12b, marcksa, marcksb, marcksl1a, mat2aa, mbd3b, mcm3, mcm6, mdm2 (PMID 31398420)
- mex3a, mex3b, mgaa, mgll, mid1ip1a, mixl1, mki67, morc3b, ms4a17a.2, msantd1, msl2a, mthfd2, mttp, mycbp2, mych, mycla, mycn, myef2, nanog, nav2b, nucleolin, ncoa5, ncor1, mt-nd1, mt-nd2, mt-nd3, mt-nd4, mt-nd4l, mt-nd5, mt-nd6, neurl1ab, nfil3-5, nfil3-6, nfkbiaa, nfyc, nifk, nnr, nop56, nop58, notch1a, notch3, noto, npm1a, nrarpa, nt5c3a, nt5dc2, nuak2, nucks1a, nucks1b, nup133, nupr1a, oga, onecut1, ovol1a, paics, pcdh18b, pcdh1b, pcf11, pcna, pcnt, pcp4l1, pdcd11, pelp1, per1b, perp, pfkfb4b, phlda3, pho, pim1, pip5k1aa, pitpnc1b, pitx2, pkdccb, plagx, plcg1, plekhf1, polr2a, pou5f3, ppie, ppig, ppp1caa, ppp1r10, ppp1r15a, ppp1r3ca, prickle1b, prkcdb, prkci, prmt1, prpf39, prpf4, prrc2c, ptbp1a, ptbp1b, ptp4a1, pygmb, qkia, rab34a, rad21a, rad50, ralab, ran, rap1aa, rasgef1bb, rassf7b, rbbp6, rbl2, rbm11, rbm12, rbm14a, rbm4.2, rbm4.3, rbm8a, rbmx, relt, rest, rfx1b, rfx2, rgma, rgs12b, rgs4, rhebl1, rhoaa, rhoab, rhov, ripk4, rnd1b, rnd3a, rnf10, rnf169, rnf19a, rnf213b, rnps1, rpl10a, rpl27, rpl30, rpl36, rpl37, rpl7a, rplp0, rplp1, rplp2b, rps13, rps16, rps2, rps28, rps6, s100a10b, safb, sall3a, sall3b (PMID 31398420)
- sall4, sarnp, sdc4, sebox, sec61g, sema4bb, sema6d, serbp1a, sesn1, sesn3, seta, setb, setd2, sf3a3, sf3b1, sf3b2, sfpq, sfrp1a, shisa2a, slc14a2, slc16a1b, slc16a9b, slc30a1a, slc3a2b, slc43a1a, slc7a1b, slc7a3a, slc7a8a, sltm, slu7, smad5, smad7, smarca4a, smarcc1a, smarcd1, smc4, ppp4r3a, smg1, smndc1, smo, snai1a, snai2, snrnp200, snrnp40, snrnp70, snrpa1, snrpd1, snrpd3l, sox11b, sox19a, sp5a, spred2a, spry4, srcap, srrm1, srrm2, srsf11, srsf1b, srsf2a, srsf3a, srsf3b, srsf4, srsf5a, srsf6a, srsf7a, ssrp1b, st8sia1, stag2b, stard14, stk17al, stk35l, stmn2a, sufu, sult6b1, sumo1, sumo3b, supt6h, syncrip, szrd1, tacc1, taf12, taok2a, TARDBP, tardbpa, tax1bp1b, tbxta, tcf20, tdgf1, tfap2a, tfap2c, thoc7, thrap3b, tia1, tle2a, tmprss15, tmsb4x, tnfrsf21, tob1a, top1a, tp53, tp53inp1, tpm3, tpra, tprb, tra2a, trib3, trim47, trim71, trpc4apa, tsc22d3, tubb2b, tubb5, txlna, txnipa, u2surp, ubap2b, ubc, ube2d2, ubn2b, ubqln4, ubtf, unkl, usp1, usp10, vdrb, ved, yaf2, ybx1, yeats4, yes1, ypel3, ythdf2, ywhabl, ywhae1, yy1a, zc3h13, zic3, znf1041, znf1059, znf1065, znf185, znf281b, znf319b, znf395a, znf654, znf865, znf983, znfl2a (PMID 31398420)
- add3b, afp4, aldob, anxa1c, apoc1, asb11, cd44a, cldne, cyt1, cyt1l, dnase1l4.1, efnb2a, evpla, fut9d, her7, hk1, hmgn6, hsd17b14, krt17, krt18a.1, krt4, krt5, krt92, krt96, krt97, lye, mal2, mespab, mttp, polr3gla, rabgap1l2, sox11a, sox2, stm, szl, tbx16, tmsb1, vgll4l, zic2b, znf750 (PMID 30165700)

Niclosamide results in increased expression of mRNA:
- abcc1, abcd3a, abhd10a, abhd15a, abraxas1, acat1, aclya, acot18, actb2, adad1, adgrf3b, adipor1a, afap1l1b, afg1la, ahcy, akr1b1.2, alkbh1, alms1, anapc13, ankrd12, ankrd28b, ano1a, ap1b1, ap3s2, arfgef1, arfip2a, arhgap1, arhgap10, arhgef7b, arl14ep, arl2bp, arl6ip1, arpc5b, arpp21, asb3, asb8, asf1ba, asz1, atad5b, atg12, atg4b, atl3, atp5mg, atp5pd, atp6v0b, atp6v0cb, atp6v0d1, atp6v1aa, atp6v1h, aurkb, bbip1, bcl6ab, bcorl1, bicc1a, bin2b, birc5b, blm, bmal1a, bmp15, bokb, brca2, brdt, brip1, btc, buc, buc2l, ca10a, ca15b, calr3b, camsap3, cars2, casd1, casp8ap2, cat, cc2d1b, ccdc102a, ccdc186, ccnp, ccser2a, cenpk, cep152, cep57l1, cep85, cetn3, chac1, chchd4b, chek1, chek2, chia.4, chkb, cip2a, cldnd, cldng, clk2b, clta, cnot6b, cnp, coil, commd3, cox17, cox20, cpap, cracr2aa, creb3l3l, crebbpa, creld2, crtc3, cry3b, cse1l, csnk1g1, ctss2.1, cul5a, cyb5r1, cycsb, dck, dcp1a, dcun1d1, ddx31, dedd2, dennd2db, depdc1, depdc7b, det1, diablob, dip2cb, dnajc9, dnd1, dnmt1, dnmt3bb.3, drosha, dusp1, ect2, efcab11, eif2ak1, eif2ak3, eif5, elavl2, eloal, eloca, elovl7a, emc9, eml2, enc3, epc1a, ercc1, esyt2a, evla, fam114a2, fam120c, fam168b (PMID 31398420)
- fancd2, fbxo43, fbxo5, fbxw11b, fcho2, fjx1, fkbpl, fkrp, flad1, flcn, fmn2b, fmr1, fpgs, frmd4ba, ftr67, fut8a, gapdh, gcna, gemin6, gig2o, gins2, glsb, gnai2a, gnao1a, gnpda1, gramd4b, grb2a, grb2b, grinab, gse1b, gstp1.2, gtse1, gys1, haus4, hbegfb, hdlbpb, hells, hirip3, hivep1, hmgcl, hspa5, hspe1, ice1, id2a, idh1, il13ra2, ildr1b, inka1b, ino80db, itgb6, itm2cb, itprid2, jak2b, jhy, katna1, katnbl1, kif11, kif15, kif2c, kif3a, kifc3, klf6a, klf7b, klhdc10, klhdc4, kmt2a, knl1, kpna2, kpna7, krcp, krtcap2, ksr1b, lactb, lamtor3, lamtor5, larp6b, lasp1, ldlrap1a, lft2, lin9, lipia, lman2lb, lmnl3, lonrf1, lpcat4, lpin2, lrrcc1, lsm1, luzp1, lyn, lyrm9, lysmd2, m6pr, macc1, madd, map1lc3c, marchf7, marveld3, mbip, mbtps1, mcf2a, mcf2la, mcl1a, mcm10, mcph1, mdm4, med19b, melk, mettl21a, mgat1a, mid1ip1l, mier1b, mknk2a, mlh3, mob1a, mon1bb, morc3a, mpped2a, mrpl12, mrpl18, mrpl30, mrpl46, mrpl48, mrtfab, mt2, mthfd2l, mtmr8, mvda, mxd3, mybl1, mycb, mycbp, myclb, mylipa, myo9b, nanos3, nap1l4b, nasp, naxe, nectin3b, nf1a, nfs1, nhej1, niban2a, niban2b, nisch, nme2b.1, nptna, nr3c1, nrde2 (PMID 31398420)
- nsd1a, nsd3, nuf2, nufip2, numa1, ocrl, opa1, org, osbpl2b, oxr1b, p4ha1b, p4hb, pabir2, pacs2, pafah1b1b, pagr1, paqr5a, parn, patl2, pcgf1, pdia4, pet100, pgam1a, pgls, phactr4a, phactr4b, phax, phex, phf2, phf20b, pias4b, pif1, pign, pitpnb, pkdc, pkig, plch2a, pld1a, pld6, plekha1a, plk3, plk4, plpp5, pms2, pola1, polr1h, polr2d, polr3b, ppdpfb, ppiaa, ppme1, ppp1r14aa, ppp1r35, ppp1r9alb, ppp2r5ea, ppp3cca, prc1b, prr11, prr14, pskh1, ptcd1, ptdss2, ptgr1.1, r3hcc1, rab11ba, rad51, rad51ap1, rangrf, rassf4a, rbbp4, rbpms2a, rbpms2b, rdh10b, relch, retsatl, rfc1, rflnb, rfwd3, rgl3a, rhpn2, rmi1, rnaseh1, rnasekb, rnf4, rnf8, rogdi, rpa1, rpain, rpl12, rpl19, rpl6, rplp2a, rps6ka1, rps9, rpsa, rxfp2a, sec23b, senp2, senp3a, sepsecs, serpine1, setd1ba, setdb1a, sgf29, sgk1, sgk3, sh2d5, sh3bp5la, mnmip1, slbp2, slc24a4a, slc25a25a, slc25a36b, slc25a38b, slc25a39, slc25a42, slc29a2, slc2a15b, slc35d1a, slc38a12, slc4a7, slc7a6os, smarcad1a, smim14, smyd2a, snapc4, snx1a, sod1, sox13, spen, spg21, sprtn, spryd3, spsb1, spty2d1, srsf1a, ssh2a, stag2a, stard7, stard8, stil, stk10, stk17b, stradb, stxbp2, sumo3a, surf6, svila, swt1, sybu (PMID 31398420)
- tacc3, tada2a, taf1b, tagapa, tbc1d14, tbc1d17, tdrd6a, thy1, tinf2, tk2, tlcd3ba, tm2d1, tm7sf3, tmco1, tmed7, tmem131l, tmem203, tmem223, tmem234, tmem243a, tmem263, cdc50ab, tmem51a, tmem53, tmem63a, tmem70, tmem9b, tmprss4a, tmprss4b, tmx1, tnfaip8l1, tnika, tom1, top2a, tp53i11b, tpm1, tradd, traip, trim36, trip10a, trip13, tyw2, trmt9b, trub2, tsg101b, tshz1, tspan18a, tspan36, tssc4, ttc3, ttf2, ttll4, tuba4l, tuba5, tubgcp5, tusc2a, txnrd3, ubald1a, ubap2l, ube2t, ube2z, ubl3b, ubtfl, use1, usp20, usp22, usp30, uspl1, vav2, vdac1, vhl, vps26a, vrk1, wasla, wdr11, wdr6, wdr76, xiap, xrcc1, zar1l, zbtb2a, zbtb3, zbtb8a, zdhhc1, zdhhc15b, zdhhc24, zfand2a, zfand6, zfhx3b, zfp36l2, zfpm2b, zfyve26, zglp1, chlsn, zmp:0000000991, znf106b, znf143b, znf451, znhit3, znrf3, zp2l1, zp3e, zp3f.1, zpax2, zpr1 (PMID 31398420)
- alg13, apex2, arhgap32a, arl4aa, asf1bb, bmb, btg4, cbx8b, vma22, ccdc15, cdc45, cdca9, ctdsp1, cyp1b1, dcun1d4, dlg5a, egln3, ercc4, gfod2, hbegfa, igfbp1a, josd2, lipg, micall2b, mier3b, mos, meioc, mtus1a, osbpl3a, pgp, pim2, snx10a, stx11a, sytl4, tbpl2, trim35-29, ulk1a, vps9d1, zw10 (PMID 30165700)

Niclosamide affects the expression of mRNA:
- actb1, akap12b, aplnrb, apoeb, blf, ccng1, cdkn1cb, cirbpb, dazl, e2f7, gadd45bb, gata3, grhl3, her11, hist1h2a8, hmmr, hspa8, hspb1, inka1a, irx7, isg15, klf17, klf2a, krt8, lfng, lrwd1, marcksl1b, mplkip, mxtx1, mxtx2, net1, pim2, pnrc2, rpph1, slc25a55a, sox3, stm, tent5ba, tuba8l4, vox, wee1 (PMID 31398420)

Effects on cell and tissue processes:
- Niclosamide results in decreased actin filament polymerization, in Embryo, Nonmammalian, Yolk Sac (PMID 31398420)
- Niclosamide affects amino acid biosynthetic process, in Embryo, Nonmammalian (PMID 31398420)
- [Niclosamide affects amino acid biosynthetic process] which affects tRNA aminoacylation, in Embryo, Nonmammalian (PMID 31398420)
- Niclosamide results in decreased embryo development, in Embryo, Nonmammalian (PMID 31398420)
- Niclosamide results in decreased epiboly, in Embryo, Nonmammalian (PMID 31398420)
- Niclosamide results in decreased microtubule polymerization, in Embryo, Nonmammalian (PMID 30165700)
- Niclosamide results in increased negative regulation of epiboly involved in gastrulation with mouth forming second, in Embryo, Nonmammalian (PMID 30165700)
